MNXR115961: histidyl-tRNA synthetase

Reaction: L-histidine + ATP + a tRNAHis = diphosphate + an L-histidyl-[tRNAHis] + AMP
Not balanced or not checked.
Compounds:
- L-histidine (MNXM1107769; chebi:57595), C6H9N3O2, charge 0, SMILES [NH3+][C@@H](CC1=CNC=N1)C(=O)[O-]
- ATP (MNXM3; chebi:30616), C10H12N5O13P3, charge -4, SMILES NC1=NC=NC2=C1N=CN2[C@@H]1O[C@H](COP(=O)([O-])OP(=O)([O-])OP(=O)([O-])[O-])[C@@H](O)[C@H]1O
- a tRNAHis (MNXM90878; metacycM:HIS-tRNAs), C28H34N11O21P3*, charge -3, SMILES [*]OP(=O)([O-])OC[C@H]1O[C@@H](N2C=CC(N)=NC2=O)[C@H](O)[C@@H]1OP(=O)([O-])OC[C@H]1O[C@@H](N2C=CC(N)=NC2=O)[C@H](O)[C@@H]1OP(=O)([O-])OC[C@H]1O[C@@H](N2C=NC3=C(N)N=CN=C32)[C@H](O)[C@@H]1O
- diphosphate (MNXM11; chebi:33019), HO7P2, charge -3, SMILES [H]OP(=O)([O-])OP(=O)([O-])[O-]
- an L-histidyl-[tRNAHis] (MNXM167415; metacycM:Charged-HIS-tRNAs), C34H42N14O22P3*, charge -2, SMILES [*]OP(=O)([O-])OC[C@H]1O[C@@H](N2C=CC(N)=NC2=O)[C@H](O)[C@@H]1OP(=O)([O-])OC[C@H]1O[C@@H](N2C=CC(N)=NC2=O)[C@H](O)[C@@H]1OP(=O)([O-])OC[C@H]1O[C@@H](N2C=NC3=C(N)N=CN=C32)[C@H](OC(=O)[C@@H]([NH3+])CC2=CNC=N2)[C@@H]1O
- AMP (MNXM728294; chebi:456215), C10H12N5O7P, charge -2, SMILES NC1=NC=NC2=C1N=CN2[C@@H]1O[C@H](COP(=O)([O-])[O-])[C@@H](O)[C@H]1O
EC numbers: 6.1.1.21 (histidine--tRNA ligase)

The same reaction in each source database:
- MetaCyc HISTIDINE--TRNA-LIGASE-RXN: a tRNAHis + L-histidine + ATP => an L-histidyl-[tRNAHis] + diphosphate + AMP
- ModelSEED rxn19894 (histidyl-tRNA synthetase; HISTIDINE--TRNA-LIGASE-RXN.c; L-histidine:tRNAHis ligase (AMP-forming); histidine translase; histidine-tRNA ligase; histidyl-transfer ribonucleate synthetase): ATP + L-Histidine + HIS-tRNAs = PPi + AMP + H+ + Charged-HIS-tRNAs
- ModelSEED rxn38149 (HISTIDINE--TRNA-LIGASE-RXN.d; L-histidine:tRNAHis ligase (AMP-forming); histidine translase; histidine-tRNA ligase; histidyl-tRNA synthetase; histidyl-transfer ribonucleate synthetase): ATP + L-Histidine + HIS-tRNAs = PPi + AMP + H+ + Charged-HIS-tRNAs
